Caption: Core metabolic pathways (grey shaded) use most of the carbon equivalents derived from nutrients for the production of energy, to control redox balance and to generate biomass. The ‘peripheral’ pathways we describe in this review are also intertwined with core metabolism. In this figure we focus our attention on some of the documented interactions between ‘peripheral’ and core metabolic pathways. The pentose phosphate pathway (PPP, purple shaded) branches off glycolysis, feeds ribose-5-phosphate (ribose-5-P) to nucleotide synthesis and represents a source of reducing equivalents in the form of NADPH. NADPH is involved in fatty acid and cholesterol synthesis, and also enters the 1-carbon (1-C) metabolism to balance redox state. The 1-C metabolism (red shaded), together with amino acids and ribose-5-P, supports de novo nucleotide biosynthesis. Furthermore, the 1-C metabolism is the key source of S-adenosylmethionine required for spermidine and spermine synthesis (green shaded). The polyamine pathway also utilizes the amino acids arginine, glutamine and ornithine as precursors for polyamine synthesis. The production of hexosamines (blue shaded) integrates fructose-6-P, glutamine, nucleotides and acetyl-CoA to generate the amino sugar UDP-GlcNAc, involved in the post-transcriptional modification of proteins. Finally, acetyl-CoA is used to synthesize cholesterol (orange shaded) that together with its intermediates and derivatives coordinates intracellular signaling.ETC: electron transport chain; F-6-P: fructose-6-phosphate; G-3-P: glycerol-3-phosphate; G-6-P: glucose-6-phosphate; Met: methionine; Non-ox PPP: non-oxidative branch of PPP; Ox PPP: oxidative branch of PPP; TCA: tricarboxylic acid; THF: tetrahydrofolate; UDP-GlcNAc: uridine diphosphate N-actetylglucosamine.
Paper: Ancillary activity: Beyond core metabolism in immune cells. Daniel J. Puleston, et al. Cell Metab. ;26(1):131-141. PMC5546226, F1
Pathway figure: Ancillary activity: Beyond core metabolism in immune cells
